Pathway figure: Receptor-mediated activation of PI3K-Akt pathway and signaling
Paper: The Role of PI3K/Akt in Human Herpesvirus Infection: from the Bench to the Bedside. XueQiao Liu, et al. Virology. ;0:568-577. PMC4424147, F1
Automatic matches of the figure's words to Homo sapiens gene names (unchecked): BCR, PTEN, SYK, LYN, PHLPP2, BAD, TSC1, BAX, RHEB, MTOR, GSK3B, FOXO3

Caption: Receptor-mediated activation of PI3K-Akt pathway and signaling. Binding of ligands to cell surface receptors induces activation of PI3K. Activated PI3K converts membrane-bound PIP2 to PIP3. PTEN dephosphorylates PIP3 to form PIP2. PIP3 recruits PDK1 and Akt to the plasma membrane, resulting in Akt phosphorylation by PDK1. Akt can be dephosphorylated by PP2A and PHLPP2. Activated Akt (a) stimulates protein synthesis by phosphorylation of mTOR inhibitor TSC2, leading to mTOR1 activation, and phosphorylation of 4EBP1 (an inhibitor of translation) and S6K1, (b) stimulates cell cycle progression by phosphorylation of cell cycle inhibitors p21Cip1 and p27Kip1 for their degradation, and phosphorylation and inactivation of transcriptional factors GSK-3β and FOXO3, leading to increased cyclin D1 and reduced p27Kip1 expression, and (c) inhibits apoptosis by phosphorylation and inactivation of proapoptotic proteins BAD, Bax, caspase 9, and transcriptional factor FOXO3 to reduce Bim and FasL expression. * indicates that idelalisib blocks PI3Kδ only.
